L-proline degradation into L-glutamate in Bacillus subtilis subsp. natto

Class: Amino-acid degradation

Sub-pathway: L-glutamate from L-proline
Step 1 of 2: Proline dehydrogenase 2, UniProt Q8L2I5, EC 1.5.5.2
  L-proline + a quinone = (S)-1-pyrroline-5-carboxylate + a quinol + H(+) [RHEA:23784]
  Cofactors: FAD
  Function: Converts proline to 1-pyrroline-5-carboxylate in the first step of proline degradation.
  Evidence for the pathway: by similarity
Step 1 of 2: Proline dehydrogenase 1, gene fadM, UniProt Q8RMG1, EC 1.5.5.2
  L-proline + a quinone = (S)-1-pyrroline-5-carboxylate + a quinol + H(+) [RHEA:23784] PMID:17536821
  Cofactors: FAD
  Evidence for the pathway: experimental (PMID:17536821)
